# Cobalamin regulon

Organism: Thermotoga maritima MSB8
Source: RegPrecise 3
Regulator type: RNA regulatory element
Size: 3 genes in 1 operons
Method: comparative genomics reconstruction; positions are relative to the first gene's start codon

Regulated operons:
Operon btuF-btuC-btuD
  Element: GTATGATTTTCAAAT... at -158 (score 95)
  btuF (TM0080): Vitamin B12 ABC transporter, B12-binding component BtuF
  btuC (TM0079): Vitamin B12 ABC transporter, permease component BtuC
  btuD (TM0078): Vitamin B12 ABC transporter, ATPase component BtuD

Biological process: Cobalamin biosynthesis
Effector: Adenosylcobalamin
Regulator family: RF00174
Regulog: Cobalamin - Thermotogales
